# DTX3 protein (gene DTX3, UniProt A7Z074, BMDBP02378)

Organism: Bos taurus
Type: enzyme
General function: Involved in protein binding

## Associated metabolites
Zinc